Model representing the Beta-glucan biosynthetic pathway in yeast
Beta-Glucan as a Soluble Dietary Fiber Source: Origins, Biosynthesis, Extraction, Purification, Structural Characteristics, Bioavailability, Biofunctional Attributes, Industrial Utilization, and Global Trade. Apurva Singla, et al. Nutrients. 2024 Mar;16(6). PMC10975496, F2

Model representing the β-glucan biosynthetic pathway in yeast. UMP: uridine monophosphate, UDP: uridine diphosphate, Glc-6-P: Glucose-6-Phosphate, Glc-1-P: Glucose-1-Phosphate, BGS: β-glucan synthase, ATP: adenosine triphosphate, ADP: adenosine diphosphate, GTP: guanosine triphosphate, GDP: guanosine diphosphate, Pi: inorganic phosphate, Rho 1: Ras like GTP binding protein

Text mining of the figure suggests these Homo sapiens genes: ATP8A2, KATNB1, F11R, TSTD1, HK1, GCK, HK2, HK3, GLC1P, MTG1, B3GNT2, EEF1B2P2, CLDN10
